MNXR142598: TDP-4-keto-6-deoxyhexose 4-ketoreductase

Reaction: dTDP-3-oxo-2,6-dideoxy-L-galactose (MNXM17429) = dTDP-3,4-dioxo-2,6-dideoxy-L-glucose (MNXM722971)
Not balanced or not checked.
Compounds:
- dTDP-3-oxo-2,6-dideoxy-L-galactose (MNXM17429; seedM:cpd17373)
- dTDP-3,4-dioxo-2,6-dideoxy-L-glucose (MNXM722971; chebi:80943), C16H22N2O14P2, charge 0, SMILES CC1=CN([C@H]2C[C@H](O)[C@@H](COP(=O)(O)OP(=O)(O)O[C@@H]3CC(=O)C(=O)[C@H](C)O3)O2)C(=O)NC1=O
EC numbers: 1.1.-.-

The same reaction in each source database:
- ModelSEED rxn14231 (TDP-4-keto-6-deoxyhexose 4-ketoreductase): 4 H+ + dTDP-3,4-dioxo-2,6-dideoxy-L-glucose = dTDP-3-oxo-2,6-dideoxy-L-galactose
